Altered, Redox Homeostasis
Key event 2299, AOP-Wiki

Level of organisation: Molecular
Cell type: eukaryotic cell
Component: process cell redox homeostasis (GO:0045454), action abnormal
Upstream events: Mitochondrial Complex I inhibition
Downstream events: Mitochondrial electron transport chain, disrupted
Taxa (evidence): zebrafish (high)
Life stages: Embryo (high), Larvae (high)
Sex: Unspecific

Part of:
- DBDPE-induced inhibition of mitochondrial complex Ⅰ leading to population decline via neurotoxicity and metabotoxicity. (AOP 564, as key event)

How it works:
The imbalance of the NAD+/NADH ratio and alterations in oxidative biomarkers can indicate changes in redox homeostasis, leading to metabolic disruption and other related effects.

How it is measured or detected:
Measure the NAD+/NADH ratio and other oxidative biomarkers.